1,3-dimethylthiourea
Longpotamon honanense, Comparative Toxicogenomics Database, MeSH C038983

Interactions in context:
- 1,3-dimethylthiourea inhibits the reaction [Cadmium results in increased activity of CASP3 protein] (PMID 22692000)
- 1,3-dimethylthiourea inhibits the reaction [Cadmium results in increased activity of CASP9 protein] (PMID 22692000)

Effects on cell and tissue processes:
- 1,3-dimethylthiourea inhibits the reaction [Cadmium results in increased apoptotic process], in Gills (PMID 22692000)
- 1,3-dimethylthiourea inhibits the reaction [Cadmium results in increased cellular response to DNA damage stimulus], in Gills (PMID 22692000)
- 1,3-dimethylthiourea inhibits the reaction [Cadmium results in increased hydrogen peroxide biosynthetic process], in Gills (PMID 22692000)
